gamabufotalin
Mus musculus, Comparative Toxicogenomics Database, MeSH C000612263

Effects on cell and tissue processes:
- [lipopolysaccharide, Escherichia coli O111 B4 affects steroid metabolic process] which results in increased abundance of gamabufotalin, in Colon (PMID 38729284)
